Organism: Burkholderia pseudomallei (strain K96243)

Member: S-adenosylmethionine:tRNA ribosyltransferase-isomerase, gene queA (BPSL2868), UniProt Q63R06, EC 2.4.99.17
  7-aminomethyl-7-carbaguanosine(34) in tRNA + S-adenosyl-L-methionine = epoxyqueuosine(34) in tRNA + adenine + L-methionine + 2 H(+) [RHEA:32155]
  Location: Cytoplasm
  Function: Transfers and isomerizes the ribose moiety from AdoMet to the 7-aminomethyl group of 7-deazaguanine (preQ1-tRNA) to give epoxyqueuosine (oQ-tRNA).
  Evidence for the pathway: by sequence model
Member: NADPH-dependent 7-cyano-7-deazaguanine reductase, gene queF (BPSL0632), UniProt Q63XA4, EC 1.7.1.13
  7-aminomethyl-7-carbaguanine + 2 NADP(+) = 7-cyano-7-carbaguanine + 2 NADPH + 3 H(+) [RHEA:13409]
  Location: Cytoplasm
  Function: Catalyzes the NADPH-dependent reduction of 7-cyano-7-deazaguanine (preQ0) to 7-aminomethyl-7-deazaguanine (preQ1).
  Evidence for the pathway: by sequence model
Member: Epoxyqueuosine reductase, gene queG (BPSL0861), UniProt Q63WN0, EC 1.17.99.6
  epoxyqueuosine(34) in tRNA + AH2 = queuosine(34) in tRNA + A + H2O [RHEA:32159]
  Cofactors: cob(II)alamin, [4Fe-4S] cluster
  Location: Cytoplasm
  Evidence for the pathway: by sequence model

Pathway: tRNA-queuosine biosynthesis (trna modification) in Burkholderia pseudomallei (strain K96243).
